Sco-GEM: Glycine, serine, alanine, and threonine metabolism
Organism: Streptomyces coelicolor A3(2)
3 reactions and 4 genes.
The model file names no subsystems; reactions are grouped by the subsystem or pathway that their identifiers have in BiGG, VMH, KEGG or MetaCyc, so a group may be only a fragment of its pathway.

1. cholesterol oxidase (CHOLOX), EC 1.1.3.6
   cholesterol + O2 -> cholest-4-en-3-one + Hydrogen peroxide  (cytoplasm)
   Genes: G_SCO4781

2. L-allo-Threonine Aldolase (THRA2i), EC 4.1.2.48
   L-Allo-threonine <-> Acetaldehyde + Glycine  (cytoplasm)
   Genes: 2SCG4.03c or glyA or glyA or SCO5364
   Evidence: PMID 18051291

3. Threonine aldolase (THRAi), EC 4.1.2.48
   L-Threonine <-> Acetaldehyde + Glycine  (cytoplasm)
   Genes: 2SCG4.03c or glyA or glyA or SCO5364
   Evidence: PMID 18051291

Genes: G_SCO4781, 2SCG4.03c, glyA, SCO5364